Escherichia coli serotype O:77/Salmonella enterica serotype O:6,14 O antigen biosynthesis (MetaCyc pathway; reactions matched in BKMS-react)

- UDP-N-acetylglucosamine-undecaprenyl-phosphate N-acetylglucosaminephosphotransferase (EC 2.7.8.33) [Escherichia coli K-12 wecA; Bacillus subtilis subsp. subtilis str. 168 tagO]: UDP-N-acetyl-alpha-D-glucosamine + ditrans,octacis-undecaprenyl phosphate = UMP + N-acetyl-alpha-D-glucosaminyl-diphospho-ditrans,octacis-undecaprenol
   note: natural substrates
   ids: KEGG R08856; MetaCyc GLCNACPTRANS-RXN; BRENDA BR49478
-  (EC 2.4.1): GDP-alpha-D-mannose + alpha-D-Man-(1rarr2)-beta-D-Man-(1rarr3)-GlcNAc-PP-undecaprenol = GDP + alpha-D-Man-(1rarr2)-alpha-D-Man-(1rarr2)-beta-D-Man-(1rarr3)-GlcNAc-PP-undecaprenol + H+
   note: natural substrates
   ids: MetaCyc RXN-21866
-  (EC 2.4.1): GDP-alpha-D-mannose + beta-D-Man-(1rarr3)-GlcNAc-PP-Und = GDP + alpha-D-Man-(1rarr2)-beta-D-Man-(1rarr3)-GlcNAc-PP-undecaprenol + H+
   note: natural substrates
   ids: MetaCyc RXN-21867
-  (EC 2.4.1): GDP-alpha-D-mannose + alpha-D-GlcNAc-PP-Und = beta-D-Man-(1rarr3)-GlcNAc-PP-Und + GDP + H+
   note: natural substrates
   ids: MetaCyc RXN-21868
-  (EC 2.4.99): alpha-D-Man-(1rarr2)-alpha-D-Man-(1rarr2)-beta-D-Man-(1rarr3)-GlcNAc-PP-undecaprenol = Salmonella enterica serotype O:6,14 O antigen + di-trans,octa-cis-undecaprenyl diphosphate + H+
   note: natural substrates, protein
   ids: MetaCyc RXN-22049
- no enzyme assigned: alpha-D-Man-(1rarr2)-alpha-D-Man-(1rarr2)-beta-D-Man-(1rarr3)-GlcNAc-PP-undecaprenol + H+ = alpha-D-Man-(1rarr2)-alpha-D-Man-(1rarr2)-beta-D-Man-(1rarr3)-GlcNAc-PP-undecaprenol + H+
   note: natural substrates
   ids: MetaCyc TRANS-RXN-438
Gene names in square brackets are Swiss-Prot proteins with that EC number.